Transcription of genes encoding acute phase proteins, Increased leads to Systemic acute phase response
Key event relationship 1589, AOP-Wiki
Upstream event: Transcription of genes encoding acute phase proteins, Increased
Downstream event: Systemic acute phase response

Taxa (evidence): mouse (high), human (high)
Life stages: All life stages (high)
Sex: Male (high), Female (high)

Part of:
- Substance interaction with lung resident cell membrane components leading to atherosclerosis via acute phase response (AOP 237)

Description:
This KER presents the association between the increased transcription of genes encoding acute phase proteins (Key event 1438) in different tissues and the induction of systemic acute phase response (Key event 1439). Acute phase proteins are expressed in the liver, and in several other tissues including lung (Gabay & Kushner, 1999; Hadrup et al., 2020; NCBI, 2023; Saber et al., 2014; Urieli-Shoval et al., 1998). During acute phase response several changes occur, including variations in plasma concentration of acute phase proteins. The two major acute phase proteins are C-reactive protein and serum amyloid A (Gabay & Kushner, 1999). The evidence of the KER presented is based on animal studies (mice).

Evidence collection:
Targeted literature search focusing primarily on humans and mice.

Biological plausibility:
The biological plausibility is high. After gene expression of acute phase proteins in tissues during inflammatory conditions, mRNA is translated and folded into proteins (Alberts, 2017). These proteins are then release to the systemic circulation (Van Eeden, Leipsic, Paul Man, & Sin, 2012). Serum Amyloid A (SAA) and C-reactive protein (CRP) are the two major acute phase proteins in humans (Gabay & Kushner, 1999). CRP is routinely measured in blood, serum or plasma and used as marker of systemic inflammation. CRP has a half-life of 19 h in blood, also in clinical settings (Rajab, Hart, & Potempa, 2020). The origin of biosynthesis of proteins in blood cannot be directly established. Biosynthesis of acute phase proteins is thus documented by evidence of transcription. Thus, in one study, SAA mRNA was detected in hepatoma cell lines, epithelial cell lines, an endothelial cell line, and a fibroblast cell line (Steel, Donoghue, O'Neill, Uhlar, & Whitehead, 1996). The timing and kinetics of tissue biosynthesis, systemic availability and systemically increased acute phase protein levels likely depends on the stressor, the magnitude of the acute phase response and the organ in question among others.

Empirical evidence:
The table below presents evidence for this KER. The transcription of genes encoding acute phase proteins was measured in tissues (Key event 1438), while systemic acute phase response is measured as the concentration of acute phase proteins in blood plasma or serum (Key event 1439).
Species | Stressor | Transcription of genes encoding acute phase proteins | Systemic acute phase response | Reference
Mouse | Carbon black nanoparticles | Yes, significant Saa1, Saa2 and Saa3 gene expression increase in lung tissue, at days 1, 3 and 28 after exposure. Saa3 gene expression increase in liver tissue at day 1 after exposure. | Yes, significant increase of plasma serum amyloid A (SAA) at 1 and 28 days after exposure. | (Bourdon et al., 2012)
Mouse | Multiwalled carbon nanotubes (referred as CNTsmall) | Yes, increased differential expression of acute phase response genes in liver tissue 1 and 3 days after exposure to 162 µg. Increased differential expression of acute phase response genes in lung tissue 3 days after exposure to 18 and 162 µg, and 1 and 3 days after exposure to 54 µg. | Yes, increased plasma SAA3 1, 3 and 28 days after exposure to 162 µg, and 3 days after exposure to 18 and 54 µg. | (Poulsen, Saber, Mortensen, et al., 2015; Poulsen, Saber, Williams, et al., 2015)
Mouse | Multiwalled carbon nanotubes (referred as CNTlarge) | Yes, increased differential expression of acute phase response genes in liver tissue 1 and 3 days after exposure to 162 µg. Increased differential expression of acute phase response genes in lung tissue 1 and 3 days after exposure to 54 and 162 µg. | Yes, increased plasma SAA3 1 and 3 days after exposure to 162 µg, and 3 days after exposure to 54 µg. | (Poulsen, Saber, Mortensen, et al., 2015; Poulsen, Saber, Williams, et al., 2015)
Mouse | Graphene oxide | Yes, increased mRNA expression of Saa3 in lung tissue, at all dose 1 and 3 days after exposure. Increased gene expression of Saa1 in liver tissue 1 day after exposure to 18 µg, and 3 days after exposure to 162 µg. | Yes, increased SAA3 plasma levels 3 days after exposure to 54 and 162 µg. | (Bengtson et al., 2017)
Mouse | Multiwalled carbon nanotubes | Yes, increased Saa1 mRNA expression in liver tissue 1 day after exposure to 18 and 54 µg. Increase in Saa1 mRNA levels in liver tissue 28 days exposure to 54 µg. Increased Saa3 mRNA expression in lung tissue 1 day after exposure to 6, 18 and 54 µg. Increase in Saa3 mRNA levels in lung tissue 28 days after 18 and 56 µg. | Yes, increased SAA1/2 and SAA3 plasma levels 1 day after exposure. No change in SAA1/2 and SAA3 28 and 92 days after exposure. | (Poulsen et al., 2017)
Mouse | Particulate matter from non-commercial airfield | Yes, increased expression of Saa3 mRNA in lung tissue and Saa1 mRNA in liver tissue after 1 day of exposure to 54 µg. No effect after 28 and 90 days. | Yes, increased plasma SAA3 levels after exposure to 54 µg after 3 days. | (Bendtsen et al., 2019)
Mouse | Diesel exhaust particles | Yes, increased expression of Saa3 mRNA in lung tissue after 1 day of exposure to 54 and 162 µg, and increased expression of Saa1 mRNA in liver tissue 1 day after exposure to 162 µg. No effect after 28 days. | Yes, increased plasma SAA3 levels after exposure to 54 µg, at 3 days. | (Bendtsen et al., 2019)
Mouse | Copper oxide | Yes, increased Saa3 mRNA expression in lung tissue 1 day after exposure to 2 and 6 µg. Increased Saa1 mRNA expression in liver tissue 1 day after exposure to 6 µg. | Yes, increased plasma SAA1/2 level after exposure to 6 µg, 1 day after exposure. | (Gutierrez et al., 2023)
Mouse | Tin dioxide | Yes, increased Saa3 mRNA expression in lung tissue and Saa1 mRNA expression in liver tissue, 1 day after exposure to 162 µg. | Yes, increased plasma SAA3 after exposure to 162 µg, 1 day after exposure. | (Gutierrez et al., 2023)
Mouse | Titanium dioxide | Yes, increased Saa3 mRNA expression in lung tissue and Saa1 mRNA expression in liver tissue 1 day after exposure. | Yes, increased plasma SAA3 and SAA1/2 after exposure to 162 µg, 1 day after exposure. | (Gutierrez et al., 2023)
Mouse | Carbon black | Yes, increased Saa3 mRNA expression in lung tissue 1 and 28 days after exposure. Increased Saa1 mRNA expression in liver tissue 1 day after exposure | Yes, increased plasma SAA3 and SAA1/2 after exposure to 162 µg, 1 day after exposure. | (Gutierrez et al., 2023)
Mouse | Singlewalled carbon nanotubes | Yes, increased SAA1, SAP and haptoglobin gene expression in liver tissue, 1 day after exposure. | Yes, increase serum CRP, haptoglobin and SAP 1 day after exposure. | (Erdely et al., 2011)
Mouse | Multiwalled carbon nanotubes | Yes, increased SAA1, SAP and haptoglobin gene expression in liver tissue, 1 day after exposure. | Yes, increase serum CRP, haptoglobin and SAP 1 day after exposure. No changes after 28 days. | (Erdely et al., 2011)
Mouse | Serum amyloid A | Yes, significantly increase of Saa3 mRNA levels in lung tissue and Saa1 mRNA levels in liver tissue. | Yes, increased levels of endogenous serum SAA3. | (Christophersen et al., 2021)

Uncertainties and inconsistencies:
Although it is suggested that acute phase proteins are mainly produced in the liver (Gabay & Kushner, 1999), it has been shown that in mice, the liver has little upregulation of Saa genes after exposure to ultrafine carbon particles or diesel exhaust particle. In contrast, in the lung there is a marked expression of Saa3 mRNA (Saber et al., 2009; Saber et al., 2013).
Some studies show that the increase of Saa gene expression in lung or liver tissue does not translate into an increase in plasma SAA concentration (Bendtsen et al., 2019; Bengtson et al., 2017; Hadrup et al., 2019). This might be due to a protein concentration below the methods detection levels (Hadrup et al., 2019), while measuring gene expression provides a larger dynamic range. It may also reflect that plasma background levels of SAA are higher than the transcriptional background levels in tissues, reflecting that larger sample sizes may be needed to detect slight increases in protein levels in serum samples. Additionally, it may reflect a dilution of the SAA concentration when SAA3 is secreted from lung tissue into systemic circulation. Thus, following inhalation exposure to nano-titanium dioxide, Saa3 mRNA levels were increased 4.7-fold in lung tissue, and SAA3 protein levels were approximately doubled in lung tissue (Halappanavar et al., 2011). However, more than 5-fold increase in Saa3 mRNA levels in lung tissue are required for detection of SAA3 in serum. Thus, 12-20 fold increases in lung Saa3 mRNA levels were parallelled with ca. 3-fold increases in SAA3 serum levels in one study (Bendtsen et al., 2019).
The table below presents inconsistencies for this KER, where transcription of genes encoding acute phase proteins has been observed, while systemic acute phase response was not observed. The transcription of genes encoding acute phase proteins was measured in tissues, while systemic acute phase response is measured as the concentration of acute phase proteins in blood plasma or serum.
Species | Stressor | Transcription of genes encoding acute phase proteins | Systemic acute phase response | Reference
Mouse | Reduced graphene oxide | Yes, increased mRNA expression of Saa3 in lung tissue, 3 days after exposure to 162 µg. No changes in gene expression of Saa1 in liver tissue. | No, no change in serum amyloid A (SAA)3 plasma concentration 3 days after exposure. | (Bengtson et al., 2017)
Mouse | Particulate matter from commercial airport | Yes, increased expression of Saa3 mRNA in lung tissue after 1 day of exposure to 18 and 54 µg. No effect after 28 and 90 days. | No change in plasma SAA3. | (Bendtsen et al., 2019)
Mouse | Carbon black | Yes, increased expression of Saa3 mRNA in lung tissue at day 1 and day 90. | No change in plasma SAA3. | (Bendtsen et al., 2019)
Mouse | Uncoated zinc oxide nanoparticles | Yes, increase on Saa3 mRNA in lung tissue 1 day after exposure to 2 µg. No effect 3 and 28 days after exposure. | No effect on plasma SAA3. | (Hadrup et al., 2019)
Mouse | Coated zinc oxide nanoparticles | Yes, increase on Saa3 mRNA in lung tissue 1 day after exposure to 0.7 and 2 µg. No effect 3 and 28 days after exposure. | No effect on plasma SAA3. | (Hadrup et al., 2019)
Mouse | Zinc oxide | Yes, increased Saa1 mRNA expression in liver tissue 1 day after exposure to 0.7 µg. No change in Saa3 mRNA expression in lung tissue. | No change in plasma SAA3 or SAA1/2 levels. | (Gutierrez et al., 2023)

Response-response relationship:
The expression of Saa3 mRNA levels in lung tissue (Key event 1438) correlates with concentration of SAA3 plasma protein levels (Key event 1439), in female C57BL/6J mice 1 day after intratracheal instillation of metal oxide nanomaterials (Figure 1). The Pearson’s correlation coefficient was 0.89 (p<0.001) between log-transformed Saa3 mRNA levels in lung tissue and log-transformed SAA3 plasma protein levels (Gutierrez et al., 2023).
Figure 1. Correlations between Saa3 mRNA levels in lung tissue and SAA3 plasma protein levels in mice, 1 day after exposure to nanomaterials. Reproduced from Gutierrez et al. (2023).

Time scale:
After exposure to titanium dioxide nanoparticles in mice, expression of Saa1 mRNA in the liver is short lasting, while expression of Saa3 mRNA in lung tissue is longer lasting, as it has been observed 28 days after exposure (Wallin et al., 2017).
After exposure to multiwalled carbon nanotubes and metal oxides, it has been observed that expression of Saa1 and Saa3 in liver and lung tissue can be elevated 28 days after exposure, however in most cases there is no increase in plasma SAA1/2 nor SAA3 levels past day 1 after exposure (Poulsen et al., 2017; Gutierrez et al., 2023)

Taxonomic applicability:
The acute phase response is present in vertebrate species (Cray, Zaias, & Altman, 2009), including common animal species such as horse, cow, dog, cat, pig, goat, and rat. In addition, serum amyloid A has been conserved in mammals throughout evolution and has been described in humans, mice, dogs, horses, among others (Uhlar & Whitehead, 1999).
The presence of acute phase proteins in blood does not inform about the tissue of origin. The prevailing general view of acute-phase proteins (APPs) has been that they are produced by the liver in response to the stress of the body as part of a systemic acute phase response. However, acute phase protein transcription may be induced in different tissues (Hamar, 2022) including lung tissue following pulmonary exposure to different agents (Gutierrez et al., 2023; Hadrup et al., 2020; Saber et al., 2014).
CRP levels are used in the clinical setting as marker of inflammation, thus illustrating the applicability across sex and age in humans.
Mice express several Saa isoforms in lung tissue (Saa1, Saa2 and Saa3), whereas humans have only one inducible Saa isoform, Saa1. In mice, Saa1, Saa2 and Saa3 are all expressed as part of a particle-induced pulmonary acute phase response, and since Saa3 is the most differentially regulated Saa isoform, Saa3 is used as a proxy for Saa expression (Saber et al., 2014). In contrast, Saa1 is the most differentially expressed isoform in mouse liver following pulmonary particle-induced acute phase response (Saber et al., 2014). Humans have only one inducible Saa isoform, Saa1. Differential expression of Saa1 and CRP have been shown in human lung samples (Calero et al., 2014).

References:
Alberts, B. (2017). Molecular biology of the cell (Sixth edition. ed.). Boca Raton, FL: CRC Press, an imprint of Garland Science.
Bendtsen, K. M., Brostrom, A., Koivisto, A. J., Koponen, I., Berthing, T., Bertram, N., . . . Vogel, U. (2019). Airport emission particles: exposure characterization and toxicity following intratracheal instillation in mice. Part Fibre Toxicol, 16(1), 23. doi:10.1186/s12989-019-0305-5
Bengtson, S., Knudsen, K. B., Kyjovska, Z. O., Berthing, T., Skaug, V., Levin, M., . . . Vogel, U. (2017). Differences in inflammation and acute phase response but similar genotoxicity in mice following pulmonary exposure to graphene oxide and reduced graphene oxide. PLoS One, 12(6), e0178355. doi:10.1371/journal.pone.0178355
Bourdon, J. A., Halappanavar, S., Saber, A. T., Jacobsen, N. R., Williams, A., Wallin, H., . . . Yauk, C. L. (2012). Hepatic and pulmonary toxicogenomic profiles in mice intratracheally instilled with carbon black nanoparticles reveal pulmonary inflammation, acute phase response, and alterations in lipid homeostasis. Toxicol Sci, 127(2), 474-484. doi:10.1093/toxsci/kfs119
Calero, C., Arellano, E., Lopez-Villalobos, J. L., Sanchez-Lopez, V., Moreno-Mata, N., & Lopez-Campos, J. L. (2014). Differential expression of C-reactive protein and serum amyloid A in different cell types in the lung tissue of chronic obstructive pulmonary disease patients. BMC Pulm Med, 14, 95. doi:10.1186/1471-2466-14-95
Christophersen, D. V., Moller, P., Thomsen, M. B., Lykkesfeldt, J., Loft, S., Wallin, H., . . . Jacobsen, N. R. (2021). Accelerated atherosclerosis caused by serum amyloid A response in lungs of ApoE(-/-) mice. FASEB J, 35(3), e21307. doi:10.1096/fj.202002017R
Cray, C., Zaias, J., & Altman, N. H. (2009). Acute phase response in animals: a review. Comp Med, 59(6), 517-526. Retrieved from https://www.ncbi.nlm.nih.gov/pubmed/20034426
Danielsen, P. H., Bendtsen, K. M., Knudsen, K. B., Poulsen, S. S., Stoeger, T., & Vogel, U. (2021). Nanomaterial- and shape-dependency of TLR2 and TLR4 mediated signaling following pulmonary exposure to carbonaceous nanomaterials in mice. Part Fibre Toxicol, 18(1), 40. doi:10.1186/s12989-021-00432-z
Erdely, A., Liston, A., Salmen-Muniz, R., Hulderman, T., Young, S. H., Zeidler-Erdely, P. C., . . . Simeonova, P. P. (2011). Identification of systemic markers from a pulmonary carbon nanotube exposure. J Occup Environ Med, 53(6 Suppl), S80-86. doi:10.1097/JOM.0b013e31821ad724
Gabay, C., & Kushner, I. (1999). Acute-phase proteins and other systemic responses to inflammation. N Engl J Med, 340(6), 448-454. doi:10.1056/NEJM199902113400607
Gutierrez, C. T., Loizides, C., Hafez, I., Brostrom, A., Wolff, H., Szarek, J., . . . Vogel, U. (2023). Acute phase response following pulmonary exposure to soluble and insoluble metal oxide nanomaterials in mice. Part Fibre Toxicol, 20(1), 4. doi:10.1186/s12989-023-00514-0
Hadrup, N., Rahmani, F., Jacobsen, N. R., Saber, A. T., Jackson, P., Bengtson, S., . . . Vogel, U. (2019). Acute phase response and inflammation following pulmonary exposure to low doses of zinc oxide nanoparticles in mice. Nanotoxicology, 13(9), 1275-1292. doi:10.1080/17435390.2019.1654004
Hadrup, N., Zhernovkov, V., Jacobsen, N. R., Voss, C., Strunz, M., Ansari, M., . . . Vogel, U. (2020). Acute Phase Response as a Biological Mechanism-of-Action of (Nano)particle-Induced Cardiovascular Disease. Small, 16(21), e1907476. doi:10.1002/smll.201907476
Halappanavar, S., Jackson, P., Williams, A., Jensen, K. A., Hougaard, K. S., Vogel, U., . . . Wallin, H. (2011). Pulmonary response to surface-coated nanotitanium dioxide particles includes induction of acute phase response genes, inflammatory cascades, and changes in microRNAs: a toxicogenomic study. Environ Mol Mutagen, 52(6), 425-439. doi:10.1002/em.20639
Hamar, P. (2022). A New Role of Acute Phase Proteins: Local Production Is an Ancient, General Stress-Response System of Mammalian Cells. Int J Mol Sci, 23(6). doi:10.3390/ijms23062972
Poulsen, S. S., Knudsen, K. B., Jackson, P., Weydahl, I. E., Saber, A. T., Wallin, H., & Vogel, U. (2017). Multi-walled carbon nanotube-physicochemical properties predict the systemic acute phase response following pulmonary exposure in mice. PLoS One, 12(4), e0174167. doi:10.1371/journal.pone.0174167
Poulsen, S. S., Saber, A. T., Mortensen, A., Szarek, J., Wu, D., Williams, A., . . . Vogel, U. (2015). Changes in cholesterol homeostasis and acute phase response link pulmonary exposure to multi-walled carbon nanotubes to risk of cardiovascular disease. Toxicol Appl Pharmacol, 283(3), 210-222. doi:10.1016/j.taap.2015.01.011
Poulsen, S. S., Saber, A. T., Williams, A., Andersen, O., Kobler, C., Atluri, R., . . . Vogel, U. (2015). MWCNTs of different physicochemical properties cause similar inflammatory responses, but differences in transcriptional and histological markers of fibrosis in mouse lungs. Toxicol Appl Pharmacol, 284(1), 16-32. doi:10.1016/j.taap.2014.12.011
Rajab, I. M., Hart, P. C., & Potempa, L. A. (2020). How C-Reactive Protein Structural Isoforms With Distinctive Bioactivities Affect Disease Progression. Front Immunol, 11, 2126. doi:10.3389/fimmu.2020.02126
Saber, A. T., Halappanavar, S., Folkmann, J. K., Bornholdt, J., Boisen, A. M., Moller, P., . . . Wallin, H. (2009). Lack of acute phase response in the livers of mice exposed to diesel exhaust particles or carbon black by inhalation. Part Fibre Toxicol, 6, 12. doi:10.1186/1743-8977-6-12
Saber, A. T., Jacobsen, N. R., Jackson, P., Poulsen, S. S., Kyjovska, Z. O., Halappanavar, S., . . . Vogel, U. (2014). Particle-induced pulmonary acute phase response may be the causal link between particle inhalation and cardiovascular disease. Wiley Interdiscip Rev Nanomed Nanobiotechnol, 6(6), 517-531. doi:10.1002/wnan.1279
Saber, A. T., Lamson, J. S., Jacobsen, N. R., Ravn-Haren, G., Hougaard, K. S., Nyendi, A. N., . . . Vogel, U. (2013). Particle-induced pulmonary acute phase response correlates with neutrophil influx linking inhaled particles and cardiovascular risk. PLoS One, 8(7), e69020. doi:10.1371/journal.pone.0069020
Steel, D. M., Donoghue, F. C., O'Neill, R. M., Uhlar, C. M., & Whitehead, A. S. (1996). Expression and regulation of constitutive and acute phase serum amyloid A mRNAs in hepatic and non-hepatic cell lines. Scand J Immunol, 44(5), 493-500. doi:10.1046/j.1365-3083.1996.d01-341.x
Uhlar, C. M., & Whitehead, A. S. (1999). Serum amyloid A, the major vertebrate acute-phase reactant. Eur J Biochem, 265(2), 501-523. doi:10.1046/j.1432-1327.1999.00657.x